References for The FtsH AAA(+) Zinc metaloprotease (FtsH) Family (TC 9.B.307)

Bittner, L.M., J. Arends, and F. Narberhaus. (2017). When, how and why? Regulated proteolysis by the essential FtsH protease in Escherichia coli. Biol Chem 398: 625-635. 28085670
Uthoff, M. and U. Baumann. (2018). Conformational flexibility of pore loop-1 gives insights into substrate translocation by the AAA protease FtsH. J Struct Biol. [Epub: Ahead of Print] 30118817